Reaction class: O1a-O2a:*-C1y:C8y-C8y; O1a-O2a:*-C1y:C8y-C8y
KEGG reaction class RC01684 (atom-type changes at the reaction centre, the different atoms and the matched atoms)

## Substrate-product pairs
  Coumermic acid / Coumermycin D
  Delphinidin 3-O-(6''-O-malonyl)-beta-D-glucoside / Ternatin C5

## Reactions
  Coumermic acid + 2 dTDP-5-dimethyl-L-lyxose + 2 S-Adenosyl-L-methionine <=> Coumermycin D + 2 dTDP + 2 S-Adenosyl-L-homocysteine (R06767)
  2 UDP-glucose + Delphinidin 3-O-(6''-O-malonyl)-beta-D-glucoside <=> 2 UDP + Ternatin C5 (R10063)

## Pathways
  Novobiocin biosynthesis (rn00401)
  Biosynthesis of secondary metabolites (rn01110)

## Orthologs
  L-demethylnoviosyl transferase [EC:2.4.1.302] (K12711)
  demethyldecarbamoylnovobiocin O-methyltransferase [EC:2.1.1.285] (K12712)
